12a-Hydroxyrotenone
KEGG compound C10464

[Properties]
- Formula: C23H22O7
- Exact mass: 410.1366
- Mol weight: 410.42

[Classification]
- Phytochemical compounds > Flavonoids > Isoflavonoids > Rotenones

[Cross-references]
- CAS: 509-96-6
- PubChem: 12647
- KNApSAcK: C00002537
- NIKKAJI: J12.204A
